Organism: Homo sapiens
Source: CollecTRI2
Regulator class: transcription cofactor
Content: signed links from curated resources and from text mining of abstracts (ExTRI2); counts in brackets are statements of an increase or a decrease

Activated targets (14):
- ESR1 (estrogen receptor 1): ExTRI2 (5 up, 1 down); PMID 21642474, 34117091, 28724435, 16772533
- GPS1 (G protein pathway suppressor 1): ExTRI2 (2 up, 0 down); PMID 30442712
- PRKAB1 (protein kinase AMP-activated non-catalytic subunit beta 1): ExTRI2; PMID 33658485
- PAX8 (paired box 8): ExTRI2; PMID 14531730
- AXIN2 (axin 2): ExTRI2; PMID 30442712
- BTRC (beta-transducin repeat containing E3 ubiquitin protein ligase): ExTRI2 (2 up, 0 down); PMID 34197030
- HNF4A (hepatocyte nuclear factor 4 alpha): ExTRI2; PMID 27578003
- MAP4K4 (mitogen-activated protein kinase kinase kinase kinase 4): ExTRI2; PMID 30442712
- CCN2 (cellular communication network factor 2): ExTRI2; PMID 33475198
- TRAF2 (TNF receptor associated factor 2): ExTRI2; PMID 30442712
- YAP1 (Yes1 associated transcriptional regulator): ExTRI2 (2 up, 0 down); PMID 30092563
- CTNNB1 (catenin beta 1): ExTRI2; PMID 27578003
- TNIK (TRAF2 and NCK interacting kinase): ExTRI2 (2 up, 0 down); PMID 30442712
- PGR (progesterone receptor): ExTRI2 (3 up, 0 down); PMID 28724435, 16772533

Repressed targets (2):
- PPP3CA (protein phosphatase 3 catalytic subunit alpha): ExTRI2; PMID 33475198
- ERBB2 (erb-b2 receptor tyrosine kinase 2): ExTRI2; PMID 30593516

Targets with no sign in the literature, given a positive sign by the database's default rules (5):
- ABCB1 (ATP binding cassette subfamily B member 1): ExTRI2; PMID 29937544
- EGFR (epidermal growth factor receptor): ExTRI2; PMID 34117091
- ENO1 (enolase 1): ExTRI2; PMID 29497031
- MIR23A (microRNA 23a): ExTRI2; PMID 32820148
- TAS2R64P (taste 2 receptor member 64, pseudogene): ExTRI2; PMID 23233354

Regulator: WBP2 (WW domain binding protein 2)
